Organism: Bacteroides fragilis (strain YCH46)

Sub-pathway: pyridoxine 5'-phosphate from D-erythrose 4-phosphate
Step 2 of 5: Erythronate-4-phosphate dehydrogenase, gene pdxB (BF0222), UniProt Q64ZV5, EC 1.1.1.290
  4-phospho-D-erythronate + NAD(+) = (R)-3-hydroxy-2-oxo-4-phosphooxybutanoate + NADH + H(+) [RHEA:18829]
  Location: Cytoplasm
  Evidence for the pathway: by sequence model
Step 3 of 5: Phosphoserine aminotransferase, gene serC (BF2018), UniProt Q64UR4, EC 2.6.1.52
  O-phospho-L-serine + 2-oxoglutarate = 3-phosphooxypyruvate + L-glutamate [RHEA:14329]
  4-(phosphooxy)-L-threonine + 2-oxoglutarate = (R)-3-hydroxy-2-oxo-4-phosphooxybutanoate + L-glutamate [RHEA:16573]
  Cofactors: pyridoxal 5'-phosphate
  Location: Cytoplasm
  Evidence for the pathway: by sequence model
Step 5 of 5: Pyridoxine 5'-phosphate synthase, gene pdxJ (BF3967), UniProt Q3V814, EC 2.6.99.2
  3-amino-2-oxopropyl phosphate + 1-deoxy-D-xylulose 5-phosphate = pyridoxine 5'-phosphate + phosphate + 2 H2O + H(+) [RHEA:15265]
  Location: Cytoplasm
  Evidence for the pathway: by sequence model

Pathway: pyridoxine 5'-phosphate biosynthesis (cofactor biosynthesis) in Bacteroides fragilis (strain YCH46).
